Caption: This figure shows the process of microglia accumulation and activation under subarachnoid hemorrhage (SAH) conditions.The accumulation of microglia and polarization of M1 microglia responses rapidly in the early injury stage of SAH. Then the cytokines and inflammatory factors interact with microglia, caused neuronal inflammation and other brain cell function changes even cell death. M2 microglia emerge in the delayed phase of SAH and act as neuroprotection function. The polarization between M1 and M2 can be modulated through a specific signaling pathway.
Paper: Microglia accumulation and activation after subarachnoid hemorrhage. Junfan Chen, et al. Neural Regen Res. 2021 Aug;16(8):1531-1532. PMC8323694, F1
Pathway figure: Microglia accumulation and activation after subarachnoid hemorrhage
